Causal activity model. Organism: Homo sapiens, Shigella flexneri.

1. calmodulin binding, enabled by ospC1 [direct assay: PMID 35568036]
   input: CALM1 [PMID 35568036]
   occurs in: host cell cytoplasm (part of epithelial cell) [PMID 34409271]
   part of: symbiont-mediated suppression of host calcium-mediated signal transduction [PMID 35568036]
   directly negatively regulates (-) step 2 (CALM1 calcium ion binding) [direct assay: PMID 35568036]

2. calcium ion binding, enabled by CALM1 [direct assay: PMID 35568036]
   part of: cellular response to interferon-beta (part of positive regulation of receptor signaling pathway via JAK-STAT) [PMID 35568036]
   directly positively regulates (+) step 3 (CALM1 protein serine/threonine kinase activator activity) [direct assay: PMID 35568036]

3. protein serine/threonine kinase activator activity, enabled by CALM1 [direct assay: PMID 35568036]
   input: CAMK2A [PMID 35568036]
   part of: cellular response to interferon-beta (part of positive regulation of receptor signaling pathway via JAK-STAT) [PMID 35568036]

Gene products: CALM1, CAMK2A, ospC1

Model: Inhibition of the JAK-STAT pathway by S.flexneri OspC1 that blocks calcium-binding to calmodulin (Human)